MntR regulon
Xanthomonas axonopodis pv. citri str. 306, RegPrecise 3

Biological process: Manganese homeostasis
Effector: Manganese ion, (Mn2+)
Regulator family: DtxR
Regulator locus tag: XAC2037
Regulog: MntR - Xanthomonadales
Regulator type: Transcription factor
Regulation mode: repressor
Size: 2 genes in 2 operons
Method: comparative genomics reconstruction; positions are relative to the first gene's start codon

Regulated operons:
Operon mntR
  Site: GATATAGCAGTTGCTATGCT at -113 (score 6.2)
  mntR (XAC2037): Manganese homeostasis transcriptional regulator MntR, DtxR family
Operon mntH
  Site: AGCATAGCAACTGCTATATC at -49 (score 6.2)
  mntH (XAC2036): Manganese transporter, NRAMP family
